SRMS (Homo sapiens): relations recorded in PhosphoSitePlus

SRMS controls phosphorylation of FKBP5 [PMID 17360941, 34077419]; MAP2K4 [PMID 37020040]; PTK6 [PMID 12121988, 14676834, 15539407, 15951569, 17016520, 17389395 and 13 more].